EC 3.1.2.32: 2-aminobenzoylacetyl-CoA thioesterase

Class: Hydrolases (EC 3.-.-.-) > Acting on ester bonds (EC 3.1.-.-) > Thiolester hydrolases (EC 3.1.2.-)
Reaction catalysed:
- (2-aminobenzoyl)acetyl-CoA + H2O = (2-aminobenzoyl)acetate + CoA + H(+)
Rhea reactions: (2-aminobenzoyl)acetyl-CoA + H2O = (2-aminobenzoyl)acetate + CoA + H(+) (RHEA:49444)
Comments:
- The enzyme, characterized from the bacterium Pseudomonas aeruginosa, participates in the production of the signal molecule 2-heptyl-4(1H)-quinolone (HHQ).

Swiss-Prot proteins (1 in 1 organisms):
- Pseudomonas aeruginosa (strain ATCC 15692 / DSM 22644 / CIP 104116 / JCM 14847 / LMG 12228 / 1C / PRS 101 / PAO1): pqsE (P20581)
